A lipid-related gene of Homo sapiens (LIPID MAPS Proteome Database).

EC Number: 2.3.1.199
Catalytic Activity: A very-long-chain acyl-CoA + malonyl-CoA = CoA + a very-long-chain 3-oxoacyl-CoA + CO(2).
Function: Condensing enzyme that catalyzes the synthesis of both saturated and monounsaturated very long chain fatty acids (VLCFAs). Exhibits activity toward saturated C18 to C26 acyl-CoA substrates, with the highest activity towards C22:0 acyl-CoA. Important for saturated C24:0 and monounsaturated C24:1 sphingolipid synthesis. Indirectly inhibits RPE65 via production of VLCFAs. {ECO
Similarity: Belongs to the ELO family.
Subcellular Location: Endoplasmic reticulum membrane ; Multi-pass membrane protein .
Subunit: Interacts with LASS2, TECR and HSD17B12.
Tissue Specificity: Ubiquitous.
KEGG pathways: Fatty acid elongation
BioCyc pathways: stearate biosynthesis I (animals)
Reactome pathways: Synthesis of very long-chain fatty acyl-CoAs
GO function: fatty acid elongase activity (IDA)
GO process: cellular lipid metabolic process (TAS); fatty acid elongation, monounsaturated fatty acid (IDA); fatty acid elongation, saturated fatty acid (IDA); long-chain fatty-acyl-CoA biosynthetic process (TAS); small molecule metabolic process (TAS); sphingolipid biosynthetic process (IMP); triglyceride biosynthetic process (TAS); very long-chain fatty acid biosynthetic process (IDA)
GO component: endoplasmic reticulum (IDA); endoplasmic reticulum membrane (TAS); integral component of endoplasmic reticulum membrane (NAS); membrane (IDA)
Domains: ELO family

Together, these records describe ELOVL1, ELOVL fatty acid elongase 1 (Homo sapiens).